propionic acid
Danio rerio, Comparative Toxicogenomics Database, MeSH C029658

Effects on cell and tissue processes:
- [[[Polystyrenes results in increased abundance of Microplastics] co-treated with [Polystyrenes results in increased abundance of Microplastics analog]] affects metabolic process] which results in decreased abundance of propionic acid, in Intestines (PMID 38135083)
